Cofactor and Prosthetic Group Biosynthesis in Escherichia coli 'BL21-Gold(DE3)pLysS AG' (part 1 of 2)
Subsystem of iECBD_1354, a genome-scale metabolic model of Escherichia coli 'BL21-Gold(DE3)pLysS AG'. It holds 226 reactions and 178 genes.

1. 4-amino-4-deoxychorismate synthase, EC 2.6.1.85
   Chorismate + L-Glutamine => 4-amino-4-deoxychorismate + L-Glutamate  (cytosol)
   Genes: ECBD_0388 and ECBD_1830
   Rhea 11672, 11675; KEGG R01716; MetaNetX MNXR95440

2. 4-aminobenzoate synthase, EC 4.1.3.38
   4-amino-4-deoxychorismate => 4-Aminobenzoate + H+ + Pyruvate  (cytosol)
   Genes: ECBD_2505
   Rhea 16201, 16203; KEGG R05553; MetaNetX MNXR95436

3. Dihydropteroate synthase, EC 2.5.1.15
   4-Aminobenzoate + 6-hydroxymethyl-dihydropterin pyrophosphate => Dihydropteroate + Diphosphate  (cytosol)
   Genes: ECBD_0565
   Rhea 19950, 19949; KEGG R03067; MetaNetX MNXR140085

4. Dihydrofolate synthase, EC 6.3.2.12, 6.3.2.17
   ATP + Dihydropteroate + L-Glutamate => ADP + 7,8-Dihydrofolate + H+ + Phosphate  (cytosol)
   Genes: ECBD_1344
   Rhea 23585, 23587; KEGG R02237; MetaNetX MNXR140043

5. Dihydrofolate reductase, EC 1.5.1.3
   7,8-Dihydrofolate + H+ + Nicotinamide adenine dinucleotide phosphate - reduced <=> Nicotinamide adenine dinucleotide phosphate + 5,6,7,8-Tetrahydrofolate  (cytosol)
   Genes: ECBD_2040 or ECBD_3567
   Rhea 15010, 15009; KEGG R00939; MetaNetX MNXR97401

6. 1-deoxy-D-xylulose 5-phosphate synthase, EC 2.2.1.7
   Glyceraldehyde 3-phosphate + H+ + Pyruvate => CO2 + 1-deoxy-D-xylulose 5-phosphate  (cytosol)
   Genes: ECBD_3241
   Rhea 12605, 12607; KEGG R05636; MetaNetX MNXR97831

7. 1-deoxy-D-xylulose reductoisomerase, EC 1.1.1.267
   1-deoxy-D-xylulose 5-phosphate + H+ + Nicotinamide adenine dinucleotide phosphate - reduced => 2-C-methyl-D-erythritol 4-phosphate + Nicotinamide adenine dinucleotide phosphate  (cytosol)
   Genes: ECBD_3446
   Rhea 13720, 13717; KEGG R05688; MetaNetX MNXR97830

8. 2-C-methyl-D-erythritol 4-phosphate cytidylyltransferase, EC 2.7.7.60
   2-C-methyl-D-erythritol 4-phosphate + CTP + H+ => 4-(cytidine 5'-diphospho)-2-C-methyl-D-erythritol + Diphosphate  (cytosol)
   Genes: ECBD_0977
   Rhea 13430, 13429; KEGG R05633; MetaNetX MNXR96807

9. 4-(cytidine 5'-diphospho)-2-C-methyl-D-erythritol kinase, EC 2.7.1.148
   4-(cytidine 5'-diphospho)-2-C-methyl-D-erythritol + ATP => 2-phospho-4-(cytidine 5'-diphospho)-2-C-methyl-D-erythritol + ADP + H+  (cytosol)
   Genes: ECBD_2413
   Rhea 18437, 18440; KEGG R05634; MetaNetX MNXR96558

10. 2-C-methyl-D-erythritol 2,4-cyclodiphosphate synthase, EC 4.6.1.12
   2-phospho-4-(cytidine 5'-diphospho)-2-C-methyl-D-erythritol => 2-C-methyl-D-erythritol 2,4-cyclodiphosphate + CMP  (cytosol)
   Genes: ECBD_0978
   Rhea 23864, 23867; KEGG R05637; MetaNetX MNXR101424

11. 2C-methyl-D-erythritol 2,4 cyclodiphosphate dehydratase
   2-C-methyl-D-erythritol 2,4-cyclodiphosphate + 2 Flavodoxin reduced + H+ => 2 Flavodoxin semi oxidized + 1-hydroxy-2-methyl-2-(E)-butenyl 4-diphosphate + H2O  (cytosol)
   Genes: (ECBD_0842 and ECBD_1171) or (ECBD_2977 and ECBD_1171)
   MetaNetX MNXR101450

12. 1-hydroxy-2-methyl-2-(E)-butenyl 4-diphosphate reductase (dmpp), EC 1.17.1.2
   1-hydroxy-2-methyl-2-(E)-butenyl 4-diphosphate + H+ + Nicotinamide adenine dinucleotide - reduced => Dimethylallyl diphosphate + H2O + Nicotinamide adenine dinucleotide  (cytosol)
   Genes: ECBD_3587
   MetaNetX MNXR97524

13. Dimethylallyltranstransferase, EC 2.5.1.1
   Dimethylallyl diphosphate + Isopentenyl diphosphate => Geranyl diphosphate + Diphosphate  (cytosol)
   Genes: ECBD_3240
   Rhea 22410, 22409; KEGG R01658; MetaNetX MNXR97512

14. Geranyltranstransferase, EC 2.5.1.10
   Geranyl diphosphate + Isopentenyl diphosphate => Farnesyl diphosphate + Diphosphate  (cytosol)
   Genes: ECBD_3240
   Rhea 19361, 19364; KEGG R02003; MetaNetX MNXR99634

15. Heme O synthase, EC 2.5.1.-
   Farnesyl diphosphate + H2O + Protoheme => Heme O + Diphosphate  (cytosol)
   Genes: ECBD_3230
   Rhea 28073, 28070; KEGG R07411; MetaNetX MNXR100596

16. Octaprenyl pyrophosphate synthase, EC 2.5.1.90
   Farnesyl diphosphate + 5 Isopentenyl diphosphate => All-trans-Octaprenyl diphosphate + 5 Diphosphate  (cytosol)
   Genes: ECBD_0555
   Rhea 27801, 27799; KEGG R09248; MetaNetX MNXR102153

17. 1,4-dihydroxy-2-naphthoate octaprenyltransferase, EC 2.5.1.74
   1,4-Dihydroxy-2-naphthoate + H+ + All-trans-Octaprenyl diphosphate => 2-Demethylmenaquinol 8 + CO2 + Diphosphate  (cytosol)
   Genes: ECBD_4094
   Rhea 30101, 30100; MetaNetX MNXR97408

18. S-adenosylmethione:2-demthylmenaquinole methyltransferase (menaquinone 8), EC 2.1.1.163
   2-Demethylmenaquinol 8 + S-Adenosyl-L-methionine => S-Adenosyl-L-homocysteine + H+ + Menaquinol 8  (cytosol)
   Genes: ECBD_4190
   Rhea 30064, 30063; MetaNetX MNXR95819

19. Hydroxybenzoate octaprenyltransferase, EC 2.5.1.39
   4-Hydroxybenzoate + All-trans-Octaprenyl diphosphate => 3-Octaprenyl-4-hydroxybenzoate + Diphosphate  (cytosol)
   Genes: ECBD_3993
   Rhea 27783, 27785; KEGG R05615; MetaNetX MNXR100566

20. Octaprenyl-hydroxybenzoate decarboxylase, EC 4.1.1.98
   3-Octaprenyl-4-hydroxybenzoate + H+ => 2-Octaprenylphenol + CO2  (cytosol)
   Genes: ECBD_4182 and ECBD_1348
   Rhea 27778, 27780; KEGG R04986; MetaNetX MNXR102201

21. 2-Octaprenylphenol hydroxylase
   2-Octaprenylphenol + 0.5 O2 => 2-Octaprenyl-6-hydroxyphenol  (cytosol)
   Genes: ECBD_4188
   MetaNetX MNXR102203

22. 2-octaprenyl-6-hydroxyphenol methylase, EC 2.1.1.222
   2-Octaprenyl-6-hydroxyphenol + S-Adenosyl-L-methionine => 2-Octaprenyl-6-methoxyphenol + S-Adenosyl-L-homocysteine + H+  (cytosol)
   Genes: ECBD_1428
   Rhea 27772, 27773; KEGG R04988; MetaNetX MNXR102170

23. 2-octaprenyl-6-methoxyphenol hydroxylase
   2-Octaprenyl-6-methoxyphenol + 0.5 O2 => 2-Octaprenyl-6-methoxy-1,4-benzoquinol  (cytosol)
   Genes: ECBD_0830
   MetaNetX MNXR138671

24. 2-Octaprenyl-6-methoxy-benzoquinol methylase, EC 2.1.1.201
   2-Octaprenyl-6-methoxy-1,4-benzoquinol + S-Adenosyl-L-methionine => 2-Octaprenyl-3-methyl-6-methoxy- 1,4-benzoquinol + S-Adenosyl-L-homocysteine + H+  (cytosol)
   Genes: ECBD_4190
   Rhea 27774, 27777; MetaNetX MNXR115030

25. 2-Octaprenyl-3-methyl-6-methoxy-1,4-benzoquinol hydroxylase
   2-Octaprenyl-3-methyl-6-methoxy- 1,4-benzoquinol + 0.5 O2 => 2-Octaprenyl-3-methyl-5-hydroxy-6-methoxy-1,4-benzoquinol  (cytosol)
   Genes: ECBD_2989
   MetaNetX MNXR138669

26. 3-Dimethylubiquinonol 3-methyltransferase, EC 2.1.1.64
   2-Octaprenyl-3-methyl-5-hydroxy-6-methoxy-1,4-benzoquinol + S-Adenosyl-L-methionine => S-Adenosyl-L-homocysteine + H+ + Ubiquinol-8  (cytosol)
   Genes: ECBD_1428
   Rhea 28682, 28680; MetaNetX MNXR97527

27. 2-Octaprenyl-3-methyl-6-methoxy-1,4-benzoquinol hydroxylase (anaerobic)
   2-Octaprenyl-3-methyl-6-methoxy- 1,4-benzoquinol + 2 ATP + 3 H2O + Nicotinamide adenine dinucleotide => 2-Octaprenyl-3-methyl-5-hydroxy-6-methoxy-1,4-benzoquinol + 2 ADP + 3 H+ + Nicotinamide adenine dinucleotide - reduced + 2 Phosphate  (cytosol)
   MetaNetX MNXR138670

28. 2-octaprenyl-6-methoxyphenol hydroxylase (anaerobic)
   2-Octaprenyl-6-methoxyphenol + 2 ATP + 3 H2O + Nicotinamide adenine dinucleotide => 2-Octaprenyl-6-methoxy-1,4-benzoquinol + 2 ADP + 3 H+ + Nicotinamide adenine dinucleotide - reduced + 2 Phosphate  (cytosol)
   MetaNetX MNXR138672

29. 2-Octaprenylphenol hydroxylase (anaerobic)
   2-Octaprenylphenol + 2 ATP + 3 H2O + Nicotinamide adenine dinucleotide => 2-Octaprenyl-6-hydroxyphenol + 2 ADP + 3 H+ + Nicotinamide adenine dinucleotide - reduced + 2 Phosphate  (cytosol)
   MetaNetX MNXR102204

30. Undecaprenyl diphosphate synthase, EC 2.5.1.31
   Farnesyl diphosphate + 8 Isopentenyl diphosphate => 8 Diphosphate + Undecaprenyl diphosphate  (cytosol)
   Genes: ECBD_3445
   MetaNetX MNXR105043

31. Isopentenyl-diphosphate D-isomerase, EC 5.3.3.2
   Isopentenyl diphosphate <=> Dimethylallyl diphosphate  (cytosol)
   Genes: ECBD_0848
   Rhea 23286, 23287; KEGG R01123; MetaNetX MNXR100796

32. 1-hydroxy-2-methyl-2-(E)-butenyl 4-diphosphate reductase (ipdp), EC 1.17.1.2
   1-hydroxy-2-methyl-2-(E)-butenyl 4-diphosphate + H+ + Nicotinamide adenine dinucleotide - reduced => H2O + Isopentenyl diphosphate + Nicotinamide adenine dinucleotide  (cytosol)
   Genes: ECBD_3587
   MetaNetX MNXR100874

33. 2C-methyl-D-erythritol 2,4 cyclodiphosphate dehydratase
   2-C-methyl-D-erythritol 2,4-cyclodiphosphate + Nicotinamide adenine dinucleotide - reduced => 1-hydroxy-2-methyl-2-(E)-butenyl 4-diphosphate + H2O + Nicotinamide adenine dinucleotide  (cytosol)
   Genes: ECBD_1171
   MetaNetX MNXR101448

34. Pyridoxine 5'-phosphate synthase
   1-deoxy-D-xylulose 5-phosphate + Nicotinamide adenine dinucleotide + O-Phospho-4-hydroxy-L-threonine => CO2 + 2 H2O + H+ + Nicotinamide adenine dinucleotide - reduced + Pyridoxine 5'-phosphate + Phosphate  (cytosol)
   Genes: ECBD_3563 and ECBD_1117
   MetaNetX MNXR102439

35. Pyridoxine 5'-phosphate oxidase (anaerboic
   Nicotinamide adenine dinucleotide + Pyridoxine 5'-phosphate => H+ + Nicotinamide adenine dinucleotide - reduced + Pyridoxal 5'-phosphate  (cytosol)
   MetaNetX MNXR102437

36. D-alanine transaminase
   D-Alanine + Pyridoxal 5'-phosphate => Pyridoxamine 5'-phosphate + Pyruvate  (cytosol)
   Genes: ECBD_1133 or ECBD_2724
   Rhea 28565, 28562; KEGG R01147; MetaNetX MNXR95697

37. Hypothetical enyme, EC 3.1.3.74
   H2O + Pyridoxamine 5'-phosphate => Phosphate + Pyridoxamine  (cytosol)
   Rhea 25135, 25138; KEGG R02494; MetaNetX MNXR100763

38. Pyridoxamine kinase, EC 2.7.1.35
   ATP + Pyridoxamine => ADP + H+ + Pyridoxamine 5'-phosphate  (cytosol)
   Genes: ECBD_1263
   Rhea 25104, 25106; KEGG R02493; MetaNetX MNXR103357

39. Pyridoxamine 5'-phosphate oxidase, EC 1.4.3.5
   H2O + O2 + Pyridoxamine 5'-phosphate => Hydrogen peroxide + Ammonium + Pyridoxal 5'-phosphate  (cytosol)
   Genes: ECBD_2005
   Rhea 15818, 15819; KEGG R00277; MetaNetX MNXR103355

40. Alanine transaminase
   L-Alanine + Pyridoxal 5'-phosphate => Pyridoxamine 5'-phosphate + Pyruvate  (cytosol)
   Genes: ECBD_2724 or ECBD_1133
   Rhea 30025, 30026; MetaNetX MNXR95699

41. Pyridoxal 5-phosphate phosphatase, EC 3.1.3.74
   H2O + Pyridoxal 5'-phosphate => Phosphate + Pyridoxal  (cytosol)
   Genes: ECBD_3209 or ECBD_4212
   Rhea 20536, 20535; KEGG R00173; MetaNetX MNXR103368

42. Pyridoxal kinase, EC 2.7.1.35
   ATP + Pyridoxal => ADP + H+ + Pyridoxal 5'-phosphate  (cytosol)
   Genes: ECBD_2007 or ECBD_1263
   Rhea 10225, 10227; KEGG R00174; MetaNetX MNXR103361

43. Pyridoxine 5'-phosphate oxidase, EC 1.4.3.5
   O2 + Pyridoxine 5'-phosphate => Hydrogen peroxide + Pyridoxal 5'-phosphate  (cytosol)
   Genes: ECBD_2005
   Rhea 15151, 15149; KEGG R00278; MetaNetX MNXR102438

44. Pyridoxine 5-phosphate phosphatase, EC 3.1.3.74
   H2O + Pyridoxine 5'-phosphate => Phosphate + Pyridoxine  (cytosol)
   Rhea 25114, 25113; KEGG R01911; MetaNetX MNXR102440

45. Pyridoxine kinase, EC 2.7.1.35
   ATP + Pyridoxine => ADP + H+ + Pyridoxine 5'-phosphate  (cytosol)
   Genes: ECBD_1263
   Rhea 25111, 25110; KEGG R01909; MetaNetX MNXR103362

46. Thiazole phosphate synthesis
   ATP + Dehydroglycine + 1-deoxy-D-xylulose 5-phosphate + H+ + IscS with bound sulfur + Nicotinamide adenine dinucleotide phosphate - reduced => 4-Methyl-5-(2-phosphoethyl)-thiazole + AMP + CO2 + 2 H2O + IscS sulfur acceptor protein + Nicotinamide adenine dinucleotide phosphate + Diphosphate  (cytosol)
   Genes: ECBD_1154 and ECBD_4040 and ECBD_4043 and ECBD_3238 and ECBD_4041
   MetaNetX MNXR104861

47. Thiamine-phosphate diphosphorylase, EC 2.5.1.3
   2-Methyl-4-amino-5-hydroxymethylpyrimidine diphosphate + 4-Methyl-5-(2-phosphoethyl)-thiazole + H+ => Diphosphate + Thiamin monophosphate  (cytosol)
   Genes: ECBD_4039
   Rhea 22328, 22329; KEGG R03223; MetaNetX MNXR104908

48. Thiamine-phosphate kinase, EC 2.7.4.16
   ATP + Thiamin monophosphate => ADP + Thiamine diphosphate  (cytosol)
   Genes: ECBD_3244
   Rhea 15913, 15916; KEGG R00617; MetaNetX MNXR104907

49. ThDP adenylyl transferase, EC 2.7.7
   ADP + H+ + Thiamine diphosphate => Adenosine thiamine triphosphate + Phosphate  (cytosol)
   Rhea 35246, 35244; MetaNetX MNXR105006

50. Thiamin pyrophosphatase, EC 3.6.1.-, 3.6.1.15
   H2O + Thiamine diphosphate => H+ + Phosphate + Thiamin monophosphate  (cytosol)
   Genes: ECBD_2465
   Rhea 27998, 28000; KEGG R00615; MetaNetX MNXR104756

51. ISC Cysteine desulfuration
   L-Cysteine + IscS sulfur acceptor protein => L-Alanine + IscS with bound sulfur  (cytosol)
   Genes: ECBD_1154
   MetaNetX MNXR100790

52. 8-amino-7-oxononanoate synthase, EC 2.3.1.47
   L-Alanine + Pimeloyl-[acyl-carrier protein] => 8-Amino-7-oxononanoate + Acyl carrier protein + CO2  (cytosol)
   Genes: ECBD_2847
   KEGG R10124; MetaNetX MNXR95855

53. Adenosylmethionine-8-amino-7-oxononanoate transaminase, EC 2.6.1.62
   8-Amino-7-oxononanoate + S-Adenosyl-L-methionine <=> S-Adenosyl-4-methylthio-2-oxobutanoate + 7,8-Diaminononanoate  (cytosol)
   Genes: ECBD_2849
   Rhea 16863, 16861; KEGG R03231; MetaNetX MNXR95806

54. Dethiobiotin synthase, EC 6.3.3.3
   ATP + CO2 + 7,8-Diaminononanoate => ADP + Dethiobiotin + 3 H+ + Phosphate  (cytosol)
   Genes: ECBD_2845
   Rhea 15807, 15808; KEGG R03182; MetaNetX MNXR97180

55. Biotin synthase
   [2Fe-2S] iron-sulfur cluster + S-Adenosyl-L-methionine + Dethiobiotin => [2Fe-1S] desulfurated iron-sulfur cluster + Biotin + 5'-Deoxyadenosine + H+ + L-Methionine  (cytosol)
   Genes: ECBD_2848
   MetaNetX MNXR96344

56. ISC [2Fe-2S] regeneration
   [2Fe-1S] desulfurated iron-sulfur cluster + IscS with bound sulfur + IscU scaffold protein => 4 H+ + IscS sulfur acceptor protein + IscU with bound [2Fe-2S] cluster  (cytosol)
   Genes: ECBD_1154 and ECBD_1155
   MetaNetX MNXR100766

57. ISC [2Fe-2S] Synthesis II
   Flavin adenine dinucleotide reduced + 2 Fe2+ + 2 IscS with bound sulfur + IscU with bound [2Fe-2S] cluster => Flavin adenine dinucleotide oxidized + 6 H+ + 2 IscS sulfur acceptor protein + IscU with two bound [2Fe-2S] clusters  (cytosol)
   Genes: ECBD_4235 and ECBD_1154 and ECBD_1155
   MetaNetX MNXR100768

58. ISC [4Fe-4S] Reduction
   Flavin adenine dinucleotide reduced + 2 H+ + IscU with two bound [2Fe-2S] clusters => Flavin adenine dinucleotide oxidized + IscU with bound [4Fe-4S] cluster  (cytosol)
   Genes: ECBD_1155
   MetaNetX MNXR100770

59. ISC [4Fe-4S] Transfer
   4 H+ + IscU with bound [4Fe-4S] cluster => [4Fe-4S] iron-sulfur cluster + IscU scaffold protein  (cytosol)
   Genes: ECBD_1156 and ECBD_1155
   MetaNetX MNXR100771

60. Iron-sulfur cluster damage (peroxide, spontaneous)
   2 [4Fe-4S] iron-sulfur cluster + Hydrogen peroxide + 2 H+ => 2 [3Fe-4S] damaged iron-sulfur cluster + 2 Iron (Fe3+) + 2 H2O  (cytosol)
   Genes: none (spontaneous)
   MetaNetX MNXR99585

61. Iron-sulfur cluster repair
   [3Fe-4S] damaged iron-sulfur cluster + Fe2+ => [4Fe-4S] iron-sulfur cluster  (cytosol)
   Genes: ECBD_3820
   MetaNetX MNXR99587

62. Iron-sulfur cluster damage (nitrous oxide, spontaneous)
   2 [4Fe-4S] iron-sulfur cluster + 2 H+ + 2 Nitric oxide => 2 [3Fe-4S] damaged iron-sulfur cluster + 2 Iron (Fe3+) + H2O + Nitrous oxide  (cytosol)
   Genes: none (spontaneous)
   MetaNetX MNXR99586

63. Fe(III) reduction
   Flavin adenine dinucleotide reduced + 2 Iron (Fe3+) => Flavin adenine dinucleotide oxidized + 2 Fe2+ + 2 H+  (cytosol)
   Genes: ECBD_4181
   Rhea 30155, 30157; MetaNetX MNXR99524

64. Ferrochelatase, EC 4.99.1.1
   Fe2+ + Protoporphyrin => 2 H+ + Protoheme  (cytosol)
   Genes: ECBD_3181
   Rhea 22585, 22586; KEGG R00310; MetaNetX MNXR99471

65. ISC [2Fe-2S] Synthesis
   Flavin adenine dinucleotide reduced + 2 Fe2+ + 2 IscS with bound sulfur + IscU scaffold protein => Flavin adenine dinucleotide oxidized + 6 H+ + 2 IscS sulfur acceptor protein + IscU with bound [2Fe-2S] cluster  (cytosol)
   Genes: ECBD_4235 and ECBD_1154 and ECBD_1155
   MetaNetX MNXR100767

66. ISC [2Fe-2S] Transfer
   4 H+ + IscU with bound [2Fe-2S] cluster => [2Fe-2S] iron-sulfur cluster + IscU scaffold protein  (cytosol)
   Genes: ECBD_1156 and ECBD_1155
   MetaNetX MNXR100769

67. SUF [2Fe-2S] Synthesis
   ATP + Flavin adenine dinucleotide reduced + 2 Fe2+ + H2O + SufBCD scaffold complex + 2 SufSE with bound sulfur => ADP + Flavin adenine dinucleotide oxidized + 7 H+ + Phosphate + SufBCD with bound [2Fe-2S] cluster + 2 SufSE sulfur acceptor complex  (cytosol)
   Genes: ECBD_4235 and ECBD_1962 and ECBD_1963 and ECBD_1964 and ECBD_1966 and ECBD_1965
   MetaNetX MNXR104150

68. SUF [2Fe-2S] Synthesis II
   ATP + Flavin adenine dinucleotide reduced + 2 Fe2+ + H2O + SufBCD with bound [2Fe-2S] cluster + 2 SufSE with bound sulfur => ADP + Flavin adenine dinucleotide oxidized + 7 H+ + Phosphate + SufBCD with two bound [2Fe-2S] clusters + 2 SufSE sulfur acceptor complex  (cytosol)
   Genes: ECBD_4235 and ECBD_1962 and ECBD_1963 and ECBD_1964 and ECBD_1966 and ECBD_1965
   MetaNetX MNXR104151

69. SUF [4Fe-4S] Reduction
   Flavin adenine dinucleotide reduced + 2 H+ + SufBCD with two bound [2Fe-2S] clusters => Flavin adenine dinucleotide oxidized + SufBCD with bound [4Fe-4S] cluster  (cytosol)
   Genes: ECBD_1962 and ECBD_1963 and ECBD_1964
   MetaNetX MNXR104171

70. SUF Cysteine desulfuration
   L-Cysteine + SufSE sulfur acceptor complex => L-Alanine + SufSE with bound sulfur  (cytosol)
   Genes: ECBD_1966 and ECBD_1965
   MetaNetX MNXR104298

71. SUF [2Fe-2S] regeneration
   [2Fe-1S] desulfurated iron-sulfur cluster + ATP + H2O + SufBCD scaffold complex + SufSE with bound sulfur => ADP + 5 H+ + Phosphate + SufBCD with bound [2Fe-2S] cluster + SufSE sulfur acceptor complex  (cytosol)
   Genes: ECBD_1962 and ECBD_1963 and ECBD_1964 and ECBD_1966 and ECBD_1965
   MetaNetX MNXR104149

72. Sirohydrochlorin ferrochelatase, EC 4.99.1.4
   Fe2+ + Sirohydrochlorin => 3 H+ + Siroheme  (cytosol)
   Genes: ECBD_0380
   Rhea 24360, 24361; KEGG R02864; MetaNetX MNXR104375

73. Lipoate synthase
   [4Fe-4S] iron-sulfur cluster + 2 S-Adenosyl-L-methionine + H+ + Nicotinamide adenine dinucleotide + Octanoate (protein bound) => [2Fe-2S] iron-sulfur cluster + 2 5'-Deoxyadenosine + 2 Fe2+ + Lipoate (protein bound) + 2 L-Methionine + Nicotinamide adenine dinucleotide - reduced  (cytosol)
   Genes: ECBD_3023
   MetaNetX MNXR101090

74. 5'-deoxyadenosine nuclosidase
   5'-Deoxyadenosine + H2O => 5'-deoxyribose + Adenine  (cytosol)
   Genes: ECBD_3459
   Rhea 29862, 29860; MetaNetX MNXR95069

75. MoaD sulfuration (nadh, assumed)
   IscS with bound sulfur + MoaD Protein with bound AMP + Nicotinamide adenine dinucleotide - reduced => AMP + IscS sulfur acceptor protein + MoaD Protein with thiocarboxylate + Nicotinamide adenine dinucleotide  (cytosol)
   Genes: ECBD_1154 and ECBD_2839
   MetaNetX MNXR101682

76. Molybdopterin synthase
   Cyclic pyranopterin monophosphate + Copper + 2 MoaD Protein with thiocarboxylate => 5 H+ + 2 MoaD Protein with carboxylate + Molybdopterin  (cytosol)
   Genes: ECBD_2839 and ECBD_2838
   MetaNetX MNXR143253

77. Molybdopterin synthase sulfurylase
   ATP + H+ + MoaD Protein with carboxylate => MoaD Protein with bound AMP + Diphosphate  (cytosol)
   Genes: ECBD_2797
   MetaNetX MNXR101736

78. Molybdopterin adenylyltransferase, EC 2.7.7.75
   ATP + H+ + Molybdopterin => Adenylated molybdopterin + Diphosphate  (cytosol)
   Genes: ECBD_3609
   Rhea 31333, 31334; KEGG R09726; MetaNetX MNXR101730

79. Bis-molybdenum cofactor synthase
   Molybdenum cofactor + Adenylated molybdopterin => AMP + Bis-molybdenum cofactor + Copper  (cytosol)
   Genes: ECBD_2796
   MetaNetX MNXR138144

80. Bis-molybdopterin guanine dinucleotide synthase (single GDP)
   Bis-molybdenum cofactor + GTP + H+ => Bis-molybdopterin mono-guanine dinucleotide + Diphosphate  (cytosol)
   Genes: ECBD_4173 or (ECBD_4173 and ECBD_4174)
   MetaNetX MNXR96315

81. Bis-molybdopterin guanine dinucleotide synthase
   Bis-molybdopterin mono-guanine dinucleotide + GTP + H+ => Bis-molybdopterin guanine dinucleotide + Diphosphate  (cytosol)
   Genes: ECBD_4173 or (ECBD_4173 and ECBD_4174)
   MetaNetX MNXR96316

82. Tungsten bispterin cofactor synthase
   Adenylated molybdopterin + Tungsten binding cofactor => AMP + Tungsten bispterin cofactor + Copper  (cytosol)
   Genes: ECBD_2796
   MetaNetX MNXR138151

83. Tungsten bispterin guanine dinucleotide synthase (single GDP)
   Tungsten bispterin cofactor + GTP + H+ => Tungsten bispterin cofactor mono-guanine dinucleotide + Diphosphate  (cytosol)
   Genes: ECBD_4173 or (ECBD_4173 and ECBD_4174)
   MetaNetX MNXR96356

84. Tungsten bispterin guanine dinucleotide synthase
   Tungsten bispterin cofactor mono-guanine dinucleotide + GTP + H+ => Tungsten bispterin cofactor guanine dinucleotide + Diphosphate  (cytosol)
   Genes: ECBD_4173 or (ECBD_4173 and ECBD_4174)
   MetaNetX MNXR96357

85. Molybdenum cofactor synthase
   2 H+ + Molybdate + Adenylated molybdopterin => AMP + Copper + H2O + Molybdenum cofactor  (cytosol)
   Genes: ECBD_2796
   MetaNetX MNXR138626

86. Molybdopterin cytidine dinucleotide synthase
   CTP + H+ + Molybdenum cofactor => Molybdopterin cytosine dinucleotide + Diphosphate  (cytosol)
   Genes: ECBD_0860
   MetaNetX MNXR138625

87. Molybdopterin guanine dinucleotide synthase
   GTP + H+ + Molybdenum cofactor => Molybdopterin guanine dinucleotide + Diphosphate  (cytosol)
   Genes: ECBD_4173 or (ECBD_4173 and ECBD_4174)
   MetaNetX MNXR138629

88. Tungsten pterin cofactor synthase
   2 H+ + Adenylated molybdopterin + Tungstate => AMP + Copper + H2O + Tungsten binding cofactor  (cytosol)
   Genes: ECBD_2796
   MetaNetX MNXR138920

89. Thiazole phosphate synthesis
   ATP + L-Cysteine + 1-deoxy-D-xylulose 5-phosphate + L-Tyrosine => 4-Hydroxy-benzyl alcohol + 4-Methyl-5-(2-phosphoethyl)-thiazole + L-Alanine + AMP + CO2 + H2O + H+ + Diphosphate  (cytosol)
   Genes: ECBD_1154 and ECBD_4040 and (ECBD_4043 and ECBD_4042) and ECBD_3238 and ECBD_4041
   MetaNetX MNXR104858

90. Gamma-glutamylcysteine synthetase, EC 6.3.2.2
   ATP + L-Cysteine + L-Glutamate => ADP + Gamma-L-Glutamyl-L-cysteine + H+ + Phosphate  (cytosol)
   Genes: ECBD_1032
   Rhea 13285, 13287; KEGG R00894; MetaNetX MNXR100074

91. Glutathione synthetase, EC 6.3.2.3
   ATP + Gamma-L-Glutamyl-L-cysteine + Glycine => ADP + Reduced glutathione + H+ + Phosphate  (cytosol)
   Genes: ECBD_0793
   Rhea 13558, 13557; KEGG R00497; MetaNetX MNXR100450

92. Formaldehyde glutathione ligase (spontaneous), EC 4.4.1.22
   Formaldehyde + Reduced glutathione <=> Hydroxymethylglutathione  (cytosol)
   Genes: none (spontaneous)
   Rhea 22488, 22490; KEGG R06982; MetaNetX MNXR99239

93. Formaldehyde dehydrogenase, EC 1.1.1.284
   Hydroxymethylglutathione + Nicotinamide adenine dinucleotide <=> S-Formylglutathione + H+ + Nicotinamide adenine dinucleotide - reduced  (cytosol)
   Genes: ECBD_3301
   Rhea 19985, 19987; KEGG R06983; MetaNetX MNXR99237

94. S-Formylglutathione hydralase, EC 3.1.2.12
   S-Formylglutathione + H2O => Formate + Reduced glutathione + H+  (cytosol)
   Genes: ECBD_1504 or ECBD_3302
   Rhea 14963, 14964; KEGG R00527; MetaNetX MNXR104357

95. Glutathione oxidoreductase, EC 1.8.1.7
   Oxidized glutathione + H+ + Nicotinamide adenine dinucleotide phosphate - reduced <=> 2 Reduced glutathione + Nicotinamide adenine dinucleotide phosphate  (cytosol)
   Genes: ECBD_0241
   Rhea 11740, 11743; KEGG R00115; MetaNetX MNXR100098

96. Glutamyl-tRNA synthetase, EC 6.1.1.17, 6.1.1.24
   ATP + L-Glutamate + TRNA (Glu) => AMP + L-Glutamyl-tRNA(Glu) + Diphosphate  (cytosol)
   Genes: ECBD_1276
   KEGG R05578; MetaNetX MNXR100295

97. Glutamyl-tRNA reductase, EC 1.2.1.70
   L-Glutamyl-tRNA(Glu) + H+ + Nicotinamide adenine dinucleotide phosphate - reduced => L-Glutamate 1-semialdehyde + Nicotinamide adenine dinucleotide phosphate + TRNA (Glu)  (cytosol)
   Genes: ECBD_2411
   KEGG R04109; MetaNetX MNXR100294

98. Glutamate-1-semialdehyde aminotransferase, EC 5.4.3.8
   L-Glutamate 1-semialdehyde <=> 5-Amino-4-oxopentanoate  (cytosol)
   Genes: ECBD_3464
   Rhea 14265, 14267; KEGG R02272; MetaNetX MNXR99850

99. Porphobilinogen synthase, EC 4.2.1.24
   2 5-Amino-4-oxopentanoate => 2 H2O + H+ + Porphobilinogen  (cytosol)
   Genes: ECBD_3292
   Rhea 24064, 24066; KEGG R00036; MetaNetX MNXR103095

100. Hydroxymethylbilane synthase, EC 2.5.1.61, 4.3.1.8
   H2O + 4 Porphobilinogen => Hydroxymethylbilane + 4 Ammonium  (cytosol)
   Genes: ECBD_4237
   Rhea 13187, 13186; KEGG R00084; MetaNetX MNXR100658

101. Uroporphyrinogen-III synthase, EC 4.2.1.75
   Hydroxymethylbilane => H2O + Uroporphyrinogen III  (cytosol)
   Genes: ECBD_4238
   Rhea 18966, 18968; KEGG R03165; MetaNetX MNXR105139

102. Uroporphyrinogen methyltransferase, EC 2.1.1.107
   2 S-Adenosyl-L-methionine + Uroporphyrinogen III => 2 S-Adenosyl-L-homocysteine + Dihydrosirohydrochlorin + H+  (cytosol)
   Genes: ECBD_4239 or ECBD_0380
   Rhea 32462, 32461; KEGG R03194; MetaNetX MNXR105137

103. Sirohydrochlorin dehydrogenase (NAD), EC 1.3.1.76
   Dihydrosirohydrochlorin + Nicotinamide adenine dinucleotide => H+ + Nicotinamide adenine dinucleotide - reduced + Sirohydrochlorin  (cytosol)
   Genes: ECBD_0380
   Rhea 15613, 15614; KEGG R03947; MetaNetX MNXR104373

104. Sirohydrochlorin cobaltochelatase, EC 4.99.1.3
   Co2+ + Dihydrosirohydrochlorin => Cobalt-precorrin-2 + 2 H+  (cytosol)
   Genes: ECBD_0380
   Rhea 26269, 26270; MetaNetX MNXR97796

105. Uroporphyrinogen decarboxylase (uroporphyrinogen III), EC 4.1.1.37
   4 H+ + Uroporphyrinogen III => 4 CO2 + Coproporphyrinogen III  (cytosol)
   Genes: ECBD_4035
   Rhea 19868, 19865; KEGG R03197; MetaNetX MNXR105140

106. Coproporphyrinogen oxidase (O2 required), EC 1.3.3.3
   Coproporphyrinogen III + 2 H+ + O2 => 2 CO2 + 2 H2O + Protoporphyrinogen IX  (cytosol)
   Genes: ECBD_1246
   Rhea 18257, 18258; KEGG R03220; MetaNetX MNXR96880

107. Protoporphyrinogen oxidase (aerobic), EC 1.3.3.4
   1.5 O2 + Protoporphyrinogen IX => 3 H2O + Protoporphyrin  (cytosol)
   Genes: ECBD_4175
   MetaNetX MNXR103128

108. Protoporphyrinogen oxidase (anaerobic), EC 1.3.3.4
   3 Fumarate + Protoporphyrinogen IX => Protoporphyrin + 3 Succinate  (cytosol)
   Genes: ECBD_4175
   MetaNetX MNXR103130

109. Oxygen Independent coproporphyrinogen-III oxidase, EC 1.3.98.3, 1.3.99.22
   2 S-Adenosyl-L-methionine + Coproporphyrinogen III => 2 CO2 + 2 5'-Deoxyadenosine + 2 L-Methionine + Protoporphyrinogen IX  (cytosol)
   Genes: ECBD_4161
   Rhea 15425, 15427; KEGG R06895; MetaNetX MNXR96881

110. O-Phospho-4-hydroxy-L-threonine:2-oxoglutarate aminotransferase, EC 2.6.1.52
   L-Glutamate + 2-Oxo-3-hydroxy-4-phosphobutanoate <=> 2-Oxoglutarate + O-Phospho-4-hydroxy-L-threonine  (cytosol)
   Genes: ECBD_2688
   Rhea 16576, 16575; KEGG R05085; MetaNetX MNXR102169

111. 2-succinyl-5-enolpyruvyl-6-hydroxy-3-cyclohexene-1-carboxylate synthase, EC 2.2.1.9
   2-Oxoglutarate + H+ + Isochorismate => 2-succinyl-5-enolpyruvyl-6-hydroxy-3-cyclohexene-1-carboxylate + CO2  (cytosol)
   Genes: ECBD_1394
   Rhea 25593, 25596; KEGG R08165; MetaNetX MNXR104329